Organism: Bacillus pumilus SAFR-032
Source: RegPrecise 3
Regulator type: Transcription factor
Regulation mode: repressor
Size: 3 genes in 1 operons
Method: comparative genomics reconstruction; positions are relative to the first gene's start codon

Regulated operons:
- nadB-nadC-nadA. Site: GATATGTGTCAAGACAGGTGTA at -38 (score 5.9). Genes: nadB (BPUM_2427): L-aspartate oxidase (EC 1.4.3.16); nadC (BPUM_2426): Probable nicotinate-nucleotide pyrophosphorylase [carboxylating] (EC 2.4.2.19); nadA (BPUM_2425): Quinolinate synthetase (EC 4.1.99.-).

Regulon: NiaR regulon
Biological process: NAD biosynthesis
Effector: Niacin
Regulator family: NiaR
Regulator locus tag: BPUM_2429
Regulog: NiaR - Bacillales
